Data on one enzyme class from the literature (BRENDA) (part 10 of 12)
Reaction: dUTP + H2O = dUMP + diphosphate

pH optimum:
- 5.7-6.2 (assay at); Plasmodium falciparum [Whittingham 2005]
- 6-9; Homo sapiens [Ingraham 1982]
- 6.1-7.5; Escherichia coli [Shlomai 1978]
- 6.5-8.5 (20 mM potassium phosphate buffer); Homo sapiens [Caradonna 1984]
- 7 (assay at); Plasmodium falciparum [Quesada-Soriano 2008]
- 7 (broad plateau); Rattus norvegicus [Hokari 1982]
- 7-8; Homo sapiens [Williams 1979]
- 7.4 (assay at); Homo sapiens, Trypanosoma brucei [Toth 2007, Castillo-Acosta 2008]
- 7.5 (assay at); Homo sapiens, Spbetavirus SPbeta, Mycobacterium tuberculosis, Escherichia coli [Studebaker 2005, Persson 2005, Varga 2008, Kajimoto 2008, Kovari 2008, Palmen 2008]
- 8; Thermococcus onnurineus [Cho 2007]
- 8 (assay at); Leishmania major, Homo sapiens, Campylobacter jejuni [Dominguez-Perez 2004, Musso-Buendia 2009]
- 8-10; Leishmania major [Hidalgo-Zarco 2001]
- 8-8.5; Bacillus subtilis [Price 1975]
- 8.5; Paramecium bursaria Chlorella virus 1 [Zhang 2005]

pH range:
- 2-11 (active range); Paramecium bursaria Chlorella virus 1 [Zhang 2005]
- 3-8; Sulfolobus virus STSV2 [Zhu 2014]
- 6-10 (50% of maximal activity at pH 6 and pH 10); Bacillus subtilis [Price 1975]
- 6-7.5 (pH 6.0: about 65% of maximal activity, pH 7.5: about 90% of maximal activity, about 5% of maximal activity at pH 5.0 and at pH 8.0); feline immunodeficiency virus [Wagaman 1993]
- 6-9 (about 60% of maximal activity at pH 6.0 and at pH 9.0); Homo sapiens [Williams 1979]
- 6.5-8.5; Escherichia coli [Palmen 2008]
- 6.5-8.5 (enzyme from HSV-1 infected KB cells); Human alphaherpesvirus 1 [Williams 1984b]
- 7-10 (strong increase of activity between pH 7 and 8); Leishmania major [Hidalgo-Zarco 2001]
- 7-8; Homo sapiens [Williams 1979]
- 7-8 (enzyme from uninfected KB cells); Homo sapiens [Williams 1984b]
- 7-9; Saccharomyces cerevisiae [Tchigvintsev 2011]
- 7.5-8.8 (pH profile); Thermococcus onnurineus [Cho 2007]

Temperature optimum:
- 20 °C (assay at); Homo sapiens [Toth 2007]
- 25 assay at; Human gammaherpesvirus 4 [Tarbouriech 2006]
- 25 °C (assay at); Leishmania major, Spbetavirus SPbeta, Mycobacterium tuberculosis, Escherichia coli, Plasmodium falciparum, Homo sapiens, Campylobacter jejuni [Dominguez-Perez 2004, Persson 2005, Varga 2008, Kovari 2008, Palmen 2008, Quesada-Soriano 2008, Musso-Buendia 2009, Guiomar 2016]
- 37 °C (assay at); Homo sapiens, Trypanosoma brucei [Kajimoto 2008, Castillo-Acosta 2008]
- 37 °C (wild type enzyme); Chlorella virus [Homma 2009]
- 50 °C; Leishmania major, Paramecium bursaria Chlorella virus 1 [Hidalgo-Zarco 2001, Zhang 2005]
- 55 °C (mutant enzyme E81S/T84R); Chlorella virus [Homma 2009]
- 60 °C; Sulfolobus virus STSV2 [Zhu 2014]
- 7 °C; feline immunodeficiency virus [Wagaman 1993]
- 7-10 °C; Mus musculus [Grindey 1971]
- 8-8.5 °C; Bacillus subtilis [Price 1975]
- 80 °C; Thermococcus onnurineus [Cho 2007]

Temperature range:
- 25-65 °C (active range); Paramecium bursaria Chlorella virus 1 [Zhang 2005]
- 4-60 °C (very low activity above 60°C); Leishmania major [Hidalgo-Zarco 2001]
- 5-11 °C (pH 5.0: about 65% of maximal activity, pH 11.0: about 90% of maximal activity); Mus musculus [Grindey 1971]
- 6.1-8 °C (pH 5.0: no activity, pH 6.1-7.5: optimum, pH 8.0: about 60% of maximal activity); Escherichia coli [Shlomai 1978]
- 70-95 °C (temperature profile); Thermococcus onnurineus [Cho 2007]

pI:
- 4.9 (calculated from amino acid sequence); Trypanosoma cruzi [Bernier-Villamor 2002]
- 5.7 (calculated from amino acid sequence); Dugesia ryukyuensis [Alam 2019]
- 6.5 (sequence calculation); Plasmodium falciparum [Whittingham 2005]
- 6.7 (isoelectric focusing); Spbetavirus SPbeta [Persson 2005]
- 9.1 (calculated from sequence, pI: 9.07); Pyrococcus woesei [Dabrowski 2003]

pH stability:
- 6-9 (stable for several h); Human alphaherpesvirus 1 [Bergman 1998]

Thermal stability:
- 4 mM Mg2+ stabilizes at 37°C; Homo sapiens [Williams 1979]
- heat-induced denaturation, unfolding is irreversible in all samples; Homo sapiens [Takacs 2009]
- 27-41 °C (20 min, stable); Homo sapiens [Williams 1979]
- 35-65 °C (the apparent melting point of heat inactivation is around 35°C. The melting temperature by thermal denaturation is 65°C); Drosophila virilis [Benedek 2016]
- 37 °C (5 min, stable); Allium cepa [Pardo 1990]
- 4-55 °C (stable against denaturation); Leishmania major [Hidalgo-Zarco 2001]
- 42 °C (t1/2: 18 min, in presence of 2 mM 2-mercaptoethaol); Human alphaherpesvirus 2 [Williams 1987]
- 45 °C (5 min, 28% loss of activity); Allium cepa [Pardo 1990]
- 45 °C (t1/2: 22 min for enzyme from uninfected KB cells); Homo sapiens [Williams 1984b]
- 45 °C (t1/2: 35 min for enzyme from HSV-1 infected KB cells); Human alphaherpesvirus 1 [Williams 1984b]
- 53 °C (melting point, increases in the presence of Mg2+ and substrate); Drosophila melanogaster [Takacs 2004]
- 53.3 °C (melting temperature); Drosophila melanogaster [Benedek 2018]
- 54 °C (melting point); Drosophila melanogaster [Kovari 2004a]
- 55 °C (1 h, stable); Acholeplasma laidlawii [Williams 1984a]
- 55 °C (5 min, complete inactivation); Allium cepa [Pardo 1990]
- 61.7 °C (melting temperature); Homo sapiens [Varga 2007]
- 74.5 °C (melting point); Escherichia coli [Takacs 2004]
- 84 °C (melting temperature); African swine fever virus [Li 2019a]
- 95 °C (purified recombinant enzyme, half-life is 170 min); Thermococcus onnurineus [Cho 2007]

Stability:
- dUMP protects against tryptic digestion, slight fragmentation caused by frequent freezing and thawing that does not affect the activity; Drosophila melanogaster [Kovari 2004a]
- stable to freezing and thawing; Escherichia coli [Shlomai 1978]

Storage:
- -20°C, 7 days, 2% loss of activity of HSV-1 induced dUTPase; Human alphaherpesvirus 1 [Williams 1984b]
- -20°C, 7 days, 70% loss of activity of uninduced dUTPase; Homo sapiens [Williams 1984b]
- -20°C, stable for several months; Rattus norvegicus [Hokari 1987]
- -70°C, 50 mM HEPES, pH 7.2, 150 mM NaCl, 2 mM dithiothreitol; Methanocaldococcus jannaschii [Huffman 2003]
- -70°C, stable for at least 3 months; Drosophila melanogaster [Kovari 2004a]
- -70°C, stable for at least 5 months; Escherichia coli [Shlomai 1978]
- -80°C, stable for 1 year; Vaccinia virus [Roseman 1996]
- 0°C, stable for at least 3 months; Escherichia coli [Shlomai 1978]

Crystal structure:
- apo state and in complex with dUMP, hanging drop vapor diffusion method, using 0.1 M ammonium citrate tribasic (pH 7.0), 12% (w/v) polyethylene glycol 3350 at 18°C (apoenzyme) or 0.1 M citric acid (pH 3.5), 14% (w/v) polyethylene glycol 1000 (enzyme in complex with dUMP); African swine fever virus [Li 2019b]
- dUTPase in complex with the isosteric substrate analogue, alpha,beta-imido-dUTP, and Mg2+, about 0.223 mM dUTPase, 1.25 mM alpha,beta-imido-dUTP and 10 mM MgCl2 in 10 mM Tris-HCl, pH7.0, 50 mM NaCl, and 0.1 mM TCEP buffer is mixed with different reservoir solutions, X-ray diffraction structure determination and analysis at 1.5 A resolution, molecular replacement; Mycobacterium tuberculosis [Varga 2008]
- enzyme in complex with inhibitor alpha,beta-imino-dUTP and Mg2+, 0.282 mM dUTPase, 1.25 mM alpha,beta-imino-dUTP, and 10 mM MgCl2 in 10 mM Tris-HCl, 50 mM NaCl, and 0.1 mM TCEP, pH 7.0, are mixed with reservoir solution containing 0.1 M Na-HEPES buffer, pH 7.5, and 18-20% PEG 3350, generation of rhombohedral crystals, X-ray diffraction structure determination and analysis; Homo sapiens [Varga 2007]
- enzyme in complex with inhibitor dUDP, crystal structure determination and analysis; Trypanosoma cruzi [Stout 2004]
- enzyme in complex with the substrate analogue dUDP; Escherichia coli [Larsson 1996a]
- hanging and sitting drop vapor diffusion method; Mycobacterium tuberculosis [Chan 2004]
- hanging and sitting drop vapor diffusion method, stable monomers observed in crystal phase; Drosophila melanogaster [Kovari 2004a]
- hanging drop vapor diffusion method, apo-enzyme using 0.1 M ammonium sulfate, 0.1 M Bis-Tris (pH 5.5), and 25% (w/v) PEG3350. In complex with dUMP using 0.2 M sodium acetate, 0.1 M Tris-HCl (pH 8.5), and 30% (w/v) PEG4000. In complex with alpha,beta-imido dUTP using 30% Jeffamine ED-2001 (pH 7.0), 0.1 M potassium-HEPES (pH 7.0) and 3 mM MgCl2; Saccharomyces cerevisiae [Tchigvintsev 2011]
- hanging drop vapor diffusion method, using 0.2 M potassium hydrogen phosphate and 20% (w/v) PEG3350 for mutant enzyme E145A complexed with alpha,beta-imido-dUTP, or 0.2 M potassium citrate and 20% (w/v) PEG3350 for mutant enzyme E145Q complexed with diphosphate; Methanocaldococcus jannaschii [Siggaard 2009]
- hanging drop vapor diffusion method, using 12% (w/v) polyethylene glycol 4000, 10% (w/v) 2-propanol and 0.3 M sodium citrate pH 5.65 for the His-tagged enzyme, using 11% (w/v) polyethylene glycol 4000, 10% (w/v) 2-propanol and 0.3 M sodium citrate pH 5.65 for the His-tagged enzyme in complex with dUTP, or using 10% (w/v) polyethylene glycol 4000, 10% (w/v) 2-propanol and 0.3 M sodium citrate pH 5.6 for the mutant enzyme E81S/T84R in complex with dUTP; Chlorella virus [Homma 2009]
- hanging drop vapor diffusion method, using 50 mM Tris-HCl at pH 7.4 and 5 mM of the non-hydrolyzable ligand analog 2'-deoxyuridine 5'-[(alpha,beta)-imido]-triphosphate; Arabidopsis thaliana [Inoguchi 2015]
- hanging drop vapor-diffusion method; Methanocaldococcus jannaschii [Huffman 2003]
- hanging-drop vapor diffusion method; Escherichia coli [Barabas 2004]
- in complex with dUMP and Mg2+, sitting drop vapor diffusion method, using 0.16 M sodium chloride, 0.08 M HEPES pH 7.5, 0.02 M sodium citrate tribasic dihydrate, 17% (w/v) polyethylene glycol 3350; African swine fever virus [Li 2019a]
- in complex with dUMP. dU-PPi-Mg2+ triggers the ordering of both the C-terminal arm and a loop (residues 18-26) which is uniquely disordered in the Bacillus subtilis dUTPases. The dUMP complex suggests two stages in substrate release; Bacillus subtilis [García-Nafría 2013]
- in complex with nucleotides. Reaction starts with dUTPase capturing and properly positioning two substrates: dUTP and the catalytic water molecule. the catalytic water molecule is placed near the alpha-phosphate group opposite from the leaving group. Hydrolysis is then initiated by nucleophilic attack of Wthe water on the alpha-phosphate along the line of the scissile bond (in-line attack). A symmetric phosphorane-like transition state structure is formed with significant bond order in both forming and breaking bonds. Bond breaking is concomitant with inversion of the alpha-phosphate configuration and diphosphate-Mg2+ escape. The dUMP product then relaxes by rotation of the alpha-phosphate group and establishes a configuration similar to the one observed for this moiety in the E-S complex; Mason-Pfizer monkey virus [Barabas 2013]
- isoform YncF complexed with dU-PPi-Mg2+. dU-PPi-Mg2+ triggers the ordering of both the C-terminal arm and a loop (residues 18-26) which is uniquely disordered in the Bacillus subtilis dUTPases. The dUMP complex suggests two stages in substrate release; Bacillus subtilis [García-Nafría 2013]
- mutant enzymes D28N and T138STOP; Mycobacterium tuberculosis [Takacs 2010]
- mutant enzymes H145W and H145A in complex with alpha,beta-imido-dUTP, hanging drop vapor diffusion method, using 50 mM Tris-HCl pH 7.5, 10 mM MgCl2, 1.20-1.75 M ammonium sulfate and 10% (v/v) glycerol in a 1:1 ratio; Mycobacterium tuberculosis [Pecsi 2010]
- mutant enzymes R140K/H145W and G143STOP, hanging drop vapor diffusion method, using 0.1 M Tris/HCl pH 7.5, 1.5 M ammonium sulfate, and 12.5% (v/v) glycerol; Mycobacterium tuberculosis [Nagy 2016]
- purified enzyme in complex with either product dUMPand Mg2+, or with substrate analogue alpha,beta-imino-dUTP, hanging drop vapour diffusion method, the reservoir solution contains 0.1 M Tris-HCl, pH 8.5, 20% PEG 3350, and 0.2 M LiSO4, a few weeks, soaking in europium nitrate solution, X-ray diffraction structure determination and analysis at 1.5A and 2.7 A resolution, respectively, single-wavelength anomalous diffraction; Human gammaherpesvirus 4 [Tarbouriech 2006]
- purified recombinant bifunctional dCTP deaminase:dUTPase in complex with inhibitor thymidine triphosphate, hanging drop vapor diffusion method, 15°C, 0.004 ml of enzyme solution containing 1.8 mg/ml enzyme, 20 mM MgCl2, 5 mM dTTP, 50 mM HEPES, pH 6.8, is mixed with 0.002 ml of reservoir solution, cotaining 45% PEG 400, 200 mM MgCl2 and 100 mM HEPES, pH 7.5, and equilibrated over 1 ml of reservoir solution, 1 day, for the free enzyme crystallization is used: 1.9 mg/ml enzyme and 50 mM HEPES, pH 6.8, mixed with 0.002 ml of reservoir solution, 20% PEG 8000, 50 mM MgCl2 and 100 mM HEPES, pH 7.5, and equilibrated over 1 ml of reservoir solution, for 1 day to 6 weeks, X-ray diffraction structure determination and analysis at 2.0-2.5 A resolution; Mycobacterium tuberculosis [Helt 2008]
- purified recombinant C-terminal domain nucleocapsid fusion enzyme, hanging drop vapour diffusion method, 5 mg/ml protein in 50 mM Tris-HCl, pH 8.0, 0.2 M NH4Cl, 10 mM MgCl2, 5 mM DTT, and 0.5 mM PMSF, with or without 1.3 mM alpha,beta-imino-dUTP, room temperature, mixed 1:1 with reservoir solution containing 0.1 M Tris-HCl, pH 8.5, 8% w/v PEG 8000, X-ray diffraction structure determination and analysis at 1.75-2.3 A resolution; Mason-Pfizer monkey virus [Barabas 2006]
- purified recombinant core enzyme lacking the 28-residue-long C-terminal fly-specific segment, sitting drop vapor diffusion method, 0.002 ml of 3 mg/ml protein in 50 mM Tris-HCl buffer, pH 7.0, also containing 50 mM NaCl and 1 mM DTT, 1.2 mM dUDP and 10 mM MgCl2 are mixed with an equal volume of reservoir solution containing 50 mM sodium succinate buffer, pH 4.6-4.8, and 200 mM NaCl and 30-35% v/v 2-methyl-2,4-pentanediol, 4°C, X-ray diffraction structure determination and analysis at 1.88 A resolution; Drosophila melanogaster [Takacs 2009]
- purified recombinant enzyme; Homo sapiens [Takacs 2009]
- purified recombinant enzyme in complex with inhibitor 2',3'-dideoxy-3'-fluoro-5'-O-trityluridine, X-ray diffraction structure determination and analysis at 2.4 A resolution; Plasmodium falciparum [Whittingham 2005]
- purified recombinant enzyme in complex with inhibitors, i.e. dUTPase-alpha,beta-methylene-dUDP and dUTPase-dUDP-Mn complexes, 20°C, hanging-drop vapor diffusion, 3 mg/ml of enzyme in 10 mM Tris/HCl buffer, pH 7.0, and 50 mM NaCl, as well as 1.25 mM alpha,beta-methylene-dUDP or dUDP and 10 mM MgCl2 or MnCl2, respectively, mixing with an equal volume of reservoir solution 0.1 M Tris/HCl buffer, pH 7.8, containing 18-20% PEG 3350, and 400 mM Na-acetate, X-ray diffraction structure determination and analysis at 1.7-1.84 resolution, analysis of the different alpha-phosphate sites, overview; Escherichia coli [Kovari 2008]
- purified recombinant enzyme, hanging drop vapour diffusion method, 25°C, 0.001 ml of protein solution containing 10 mg/ml protein in 50 mM Tris-HCl, pH 7.4, is mixed with 0.001 ml of reservoir solution containing 2 M ammonium sulfate and 0.1 M Tris-HCl, pH 8.5, X-ray diffraction structure determination and analysis at 2.2-2.3 A resolution, molecular replacement; Arabidopsis thaliana [Bajaj 2007]
- purified recombinant enzyme, sitting drop vapour diffusion method, 15 mg/ml protein in 20 mM Tris-HCl, and 150 mM NaCl, pH 7.5, with 0.2 M MgCl2, 25% w/v PEG 3350, 0.1 M Tris-HCl, pH 8.5, X-ray diffraction structure determination and analysis at 1.3 A resolution; Streptococcus mutans [Li 2009]
- purified recombinant free enzyme or recombinant enzyme complexed with substrate dUTP, hanging drop vapour diffusion method, protein and reservoir solution in a 1:1 ratio, 17°C, the reservoir solution contains 0.1 M HEPES, pH 7.5, 10% w/v PEG 8000, and 8% v/v ethylene glycol, 2 days, X-ray diffraction structure determination and analysis at 2.0 A resolution; Spbetavirus SPbeta [Persson 2005]
- purified recombinant selenomethionine-labelled YosS and YncF, hanging drop vapour diffusion method, for YosS: 30 mg/ml protein in 20 mM Tris-HCl, and 150 mM NaCl, pH 7.5, with 2.0 M ammonium sulfate, 0.2 M potassium/sodium tartrate, 0.1 M trisodium citrate, pH 5.6, in 3 days, for YncF: 20 mg/ml protein in 20 mM Tris-HCl, and 150 mM NaCl, pH 7.5, with 0.2 M trimethylamine N-oxide dehydrate, 15% w/v PEG MME 2000, 0.1 M Tris-HCl, pH 9.0, in two weeks, X-ray diffraction structure determination and analysis at 2.3 A and 1.7 A resolution, respectively; Bacillus subtilis [Li 2009]
- Q93H mutant in complex with a non-hydrolysable substrate analogue, alpha,beta-imido-dUTP, hanging drop vapor diffusion method, using 0.1 M Tris, 18-33.75 % polyethylene glycol 3350, 400 mM NaAc, pH 7.5; Escherichia coli [Benedek 2019]
- sitting drop vapor diffusion method, using 30% (w/v) PEG 1500; Escherichia coli, white spot syndrome virus [Zang 2018]
- structure of dUTPase trimer, to 2.1 A resolution. The phage-specific insert folds into a small beta-pleated mini-domain reaching out from the dUTPase core surface. The insert mini-domains jointly coordinate a single Mg2+ ion per trimer at the entrance to the threefold inner channel. Residue Asp95, is the metal-ion-coordinating moiety potentially involved in correct positioning of the insert. The insert has no major role in dUTP binding or cleavage; Dubowvirus dv11 [Leveles 2013]
- transition state analogue complexes in presence of dUMP, AlF3 and MgF3-. In the dimeric enzyme, the nucleophilic attack occurs on the beta-phosphate group; Trypanosoma brucei [Hemsworth 2013]
- vapor diffusion method; Trypanosoma cruzi [Harkiolaki 2004]
- vapor diffusion method, using 0.3 M ammonium sulfate, 25% (w/v) polyethylene glycol 3350, 0.1 M HEPES, pH 7.0 (for mutant enzymes D131S/G78D and D131N), or using 150 mM malic acid, pH 7.5, and 25% (w/v) PEG 3350 (for mutant enzyme C4S), or using 0.1 M Tris, pH 8.5, 20% (w/v) polyethylene glycol 3350, 200 mM Li2SO4 (for mutant enzyme DELTAV, a 257-residue construct with the last 22 C-terminal residues removed); Human gammaherpesvirus 4 [Freeman 2009]
- vapour diffusion method, cocrystallized with dUDP and Sr2+; Bacillus subtilis [Persson 2001]

Enzyme: EC 3.6.1.23: dUTP diphosphatase.

References:
[Grindey 1971] Grindey, G.B.; Nichol, Ch.A. Mammalian deoxyuridine 5-triphosphate pyrophosphatase (1971), Biochim. Biophys. Acta, 240, 180-183.
[Price 1975] Price, A.R.; Frato, J. Bacillus subtilis deoxyuridinetriphosphatase and its bacteriophage PBS2-induced inhibitor (1975), J. Biol. Chem., 250, 8804-8811.
[Shlomai 1978] Shlomai, J.; Kornberg, A. Deoxyuridine triphosphatase of Escherichia coli. Purification, properties, and use as a reagent to reduce uracil incorporation into DNA (1978), J. Biol. Chem., 253, 3305-3312.
[Williams 1979] Williams, M.V.; Cheng, Y. Human deoxyuridine triphosphate nucleotidohydrolase. Purification and characterization of the deoxyuridine triphosphate nucleotidohydrolase from acute lymphocytic leukemia (1979), J. Biol. Chem., 254, 2897-2901.
[Hokari 1982] Hokari, S.; Sakagishi, Y.; Tsukada, K. Enhanced activity of deoxyuridine 5'-triphosphatase in regenerating rat liver (1982), Biochem. Biophys. Res. Commun., 108, 95-101.
[Ingraham 1982] Ingraham, H.A.; Goulian, M. Deoxyuridine triphosphatase: a potential site of interaction with pyrimidine nucleotide analogues (1982), Biochem. Biophys. Res. Commun., 109, 746-752.
[Caradonna 1984] Caradonna, S.J.; Adamkiewicz, D.M. Purification and properties of the deoxyuridine triphosphate nucleotidohydrolase enzyme derived from HeLa S3 cells. Comparison to a distinct dUTP nucleotidohydrolase induced in herpes simplex virus-infected HeLa S3 cells (1984), J. Biol. Chem., 259, 5459-5464.
[Williams 1984a] Williams, M.V.; Pollack, J.D. Purification and characterization of a dUTPase from Acholeplasma laidlawii B-PG9 (1984), J. Bacteriol., 159, 278-282.
[Williams 1984b] Williams, M.V. Deoxyuridine triphosphate nucleotidohydrolase induced by herpes simplex virus type 1. Purification and characterization of induced enzyme (1984), J. Biol. Chem., 259, 10080-10084.
[Williams 1987] Williams, M.V.; Parris, D.S. Characterization of a herpes simplex virus type 2 deoxyuridine triphosphate nucleotidohydrolase and mapping of a gene conferring type specificity for the enzyme (1987), Virology, 156, 282-292.
[Hokari 1987] Hokari, S.; Sakagishi, Y. Purification and characterization of deoxyuridine triphosphate nucleotidohydrolase from anemic rat spleen: a trimer composition of the enzyme protein (1987), Arch. Biochem. Biophys., 253, 350-356.
[Larsson 1996a] Larsson, G.; Svensson, L.A.; Nyman, P.O. Crystal structure of the Escherichia coli dUTP in complex with a substrate analogue (dUDP) (1996), Nature Struct. Biol., 3, 532-538.
[Roseman 1996] Roseman, N.A.; Evans, R.K.; Mayer, E.L.; Rossi, M.A.; Slabaugh, M.B. Purification and characterization of the vaccinia virus deoxyuridine triphosphatase expressed in Escherichia coli (1996), J. Biol. Chem., 271, 23506-23511.
[Wagaman 1993] Wagaman, P.C.; Hasselkus-Light, C.S.; Henson, M.; Lerner, D.L.; Phillips, T.R.; Elder, J.H. Molecular cloning and characterization of deoxyuridine triphosphatase from feline immunodeficiency virus (FIV) (1993), Virology, 196, 451-457.
[Pardo 1990] Pardo, E.G.; Gutierrez, C Cell cycle-and differentiation stage-dependent variation of dUTPase activity in higher plant cells (1990), Exp. Cell Res., 186, 90-98.
[Bergman 1998] Bergman, A.C.; Nyman, P.O.; Larsson, G. Kinetic properties and stereospecificity of the monomeric dUTPase from herpes simplex virus type 1 (1998), FEBS Lett., 441, 327-330.
[Huffman 2003] Huffman, J.L.; Li, H.; White, R.H.; Tainer, J.A. Structural basis for recognition and catalysis by the bifunctional dCTP deaminase and dUTPase from Methanococcus jannaschii (2003), J. Mol. Biol., 331, 885-896.
[Persson 2001] Persson, R.; Harkiolaki, M.; McGeehan, J.; Wilson, K.S. Crystallization and preliminary crystallographic analysis of deoxyuridine 5'-triphosphate nucleotidohydrolase from Bacillus subtilis (2001), Acta Crystallogr. Sect. D, 57, 876-878.
[Bernier-Villamor 2002] Bernier-Villamor, V.; Camacho, A.; Hidalgo-Zarco, F.; Perez, J.; Ruiz-Perez, L.M.; Gonzalez-Pacanowska, D. Characterization of deoxyuridine 5'-triphosphate nucleotidohydrolase from Trypanosoma cruzi (2002), FEBS Lett., 526, 147-150.
[Takacs 2004] Takacs, E.; Grolmusz, V.K.; Vertessy, B.G. A tradeoff between protein stability and conformational mobility in homotrimeric dUTPases (2004), FEBS Lett., 566, 48-54.
[Kovari 2004a] Kovari, J.; Barabas, O.; Takacs, E.; Bekesi, A.; Dubrovay, Z.; Pongracz, V.; Zagyva, I.; Imre, T.; Szabo, P.; Vertessy, B.G. Altered active site flexibility and a structural metal-binding site in eukaryotic dUTPase: kinetic characterization, folding, and crystallographic studies of the homotrimeric Drosophila enzyme (2004), J. Biol. Chem., 279, 17932-17944.
[Barabas 2004] Barabas, O.; Pongracz, V.; Kovari, J.; Wilmanns, M.; Vertessy, B.G. Structural insights into the catalytic mechanism of phosphate ester hydrolysis by dUTPase (2004), J. Biol. Chem., 279, 42907-42915.
[Chan 2004] Chan, S.; Segelke, B.; Lekin, T.; Krupka, H.; Cho, U.S.; Kim, M.Y.; So, M.; Kim, C.Y.; Naranjo, C.M.; Rogers, Y.C.; Park, M.S.; Waldo, G.S.; Pashkov, I.; Cascio, D.; Perry, J.L.; Sawaya, M.R. Crystal structure of the Mycobacterium tuberculosis dUTPase: insights into the catalytic mechanism (2004), J. Mol. Biol., 341, 503-517.
[Hidalgo-Zarco 2001] Hidalgo-Zarco, F.; Camacho, A.G.; Bernier-Villamor, V.; Nord, J.; Ruiz-Perez, L.M.; Gonzalez-Pacanowska, D. Kinetic properties and inhibition of the dimeric dUTPase-dUDPase from Leishmania major (2001), Protein Sci., 10, 1426-1433.
[Harkiolaki 2004] Harkiolaki, M.; Dodson, E.J.; Bernier-Villamor, V.; Turkenburg, J.P.; Gonzalez-Pacanowska, D.; Wilson, K.S. The crystal structure of Trypanosoma cruzi dUTPase reveals a novel dUTP/dUDP binding fold (2004), Structure, 12, 41-53.
[Barabas 2006] Barabas, O.; Nemeth, V.; Vertessy, B.G. Crystallization and preliminary X-ray studies of dUTPase from Mason-Pfizer monkey retrovirus (2006), Acta Crystallogr. Sect. F, F62, 399-401.
[Studebaker 2005] Studebaker, A.W.; Lafuse, W.P.; Kloesel, R.; Williams, M.V. Modulation of human dUTPase using small interfering RNA (2005), Biochem. Biophys. Res. Commun., 327, 306-310.
[Dominguez-Perez 2004] Dominguez-Perez, I.; Tellez-Sanz, R.; Leal, I.; Ruiz-Perez, L.M.; Gonzalez-Pacanowska, D.; Garcia-Fuentes, L. Calorimetric determination of thermodynamic parameters of 2-dUMP binding to Leishmania major dUTPase (2004), Biochim. Biophys. Acta, 1702, 33-40.
[Zhang 2005] Zhang, Y.; Moriyama, H.; Homma, K.; Van Etten, J.L. Chlorella virus-encoded deoxyuridine triphosphatases exhibit different temperature optima (2005), J. Virol., 79, 9945-9953.
[Persson 2005] Persson, R.; McGeehan, J.; Wilson, K.S. Cloning, expression, purification, and characterisation of the dUTPase encoded by the integrated Bacillus subtilis temperate bacteriophage SPbeta (2005), Protein Expr. Purif., 42, 92-99.
[Stout 2004] Stout, C.D. Induced fit, drug design, and dUTPase (2004), Structure, 12, 2-3.
[Whittingham 2005] Whittingham, J.L.; Leal, I.; Nguyen, C.; Kasinathan, G.; Bell, E.; Jones, A.F.; Berry, C.; Benito, A.; Turkenburg, J.P.; Dodson, E.J.; Perez, L.M.; Wilkinson, A.J.; Johansson, N.G.; Brun, R.; Gilbert, I.H.; Pacanowska, D.G.; Wilson, K.S. dUTPase as a platform for antimalarial drug design: structural basis for the selectivity of a class of nucleoside inhibitors (2005), Structure, 13, 329-338.
[Tarbouriech 2006] Tarbouriech, N.; Buisson, M.; Seigneurin, J.; Cusack, S.; Burmeister, W.P. The monomeric dUTPase from Epstein-Barr virus mimics trimeric dUTPases (2006), Structure, 14, 623.
[Bajaj 2007] Bajaj, M.; Moriyama, H. Purification, crystallization and preliminary crystallographic analysis of deoxyuridine triphosphate nucleotidohydrolase from Arabidopsis thaliana (2007), Acta Crystallogr. Sect. F, 63, 409-411.
[Varga 2008] Varga, B.; Barabas, O.; Takacs, E.; Nagy, N.; Nagy, P.; Vertessy, B.G. Active site of mycobacterial dUTPase: structural characteristics and a built-in sensor (2008), Biochem. Biophys. Res. Commun., 373, 8-13.
[Kajimoto 2008] Kajimoto, S.; Horie, M.; Manabe, H.; Masuda, Y.; Shibayama-Imazu, T.; Nakajo, S.; Gong, X.F.; Obama, T.; Itabe, H.; Nakaya, K. A tyrosine kinase inhibitor, beta-hydroxyisovalerylshikonin, induced apoptosis in human lung cancer DMS114 cells through reduction of dUTP nucleotidohydrolase activity (2008), Biochim. Biophys. Acta, 1782, 41-50.
[Varga 2007] Varga, B.; Barabas, O.; Kovari, J.; Toth, J.; Hunyadi-Gulyas, E.; Klement, E.; Medzihradszky, K.F.; Toelgyesi, F.; Fidy, J.; Vertessy, B.G. Active site closure facilitates juxtaposition of reactant atoms for initiation of catalysis by human dUTPase (2007), FEBS Lett., 581, 4783-4788.
[Toth 2007] Toth, J.; Varga, B.; Kovacs, M.; Malnasi-Csizmadia, A.; Vertessy, B.G. Kinetic mechanism of human dUTPase, an essential nucleotide pyrophosphatase enzyme (2007), J. Biol. Chem., 282, 33572-33582.
[Helt 2008] Helt, S.S.; Thymark, M.; Harris, P.; Aagaard, C.; Dietrich, J.; Larsen, S.; Willemoes, M. Mechanism of dTTP inhibition of the bifunctional dCTP deaminase:dUTPase encoded by Mycobacterium tuberculosis (2008), J. Mol. Biol., 376, 554-569.
[Cho 2007] Cho, Y.; Lee, H.S.; Kim, Y.J.; Kang, S.G.; Kim, S.J.; Lee, J.H. Characterization of a dUTPase from the hyperthermophilic archaeon Thermococcus onnurineus NA1 and its application in polymerase chain reaction amplification (2007), Mar. Biotechnol., 9, 450-458.
[Kovari 2008] Kovari, J.; Barabas, O.; Varga, B.; Bekesi, A.; Toelgyesi, F.; Fidy, J.; Nagy, J.; Vertessy, B.G. Methylene substitution at the alpha-beta bridging position within the phosphate chain of dUDP profoundly perturbs ligand accommodation into the dUTPase active site (2008), Proteins, 71, 308-319.
[Li 2009] Li, G.L.; Wang, J.; Li, L.F.; Su, X.D. Crystallization and preliminary X-ray analysis of three dUTPases from Gram-positive bacteria (2009), Acta Crystallogr. Sect. F, 65, 339-342.
[Palmen 2008] Palmen, L.G.; Becker, K.; Buelow, L.; Kvassman, J.O. A double role for a strictly conserved serine: further insights into the dUTPase catalytic mechanism (2008), Biochemistry, 47, 7863-7874.
[Quesada-Soriano 2008] Quesada-Soriano, I.; Leal, I.; Casas-Solvas, J.M.; Vargas-Berenguel, A.; Baron, C.; Ruiz-Perez, L.M.; Gonzalez-Pacanowska, D.; Garcia-Fuentes, L. Kinetic and thermodynamic characterization of dUTP hydrolysis by Plasmodium falciparum dUTPase (2008), Biochim. Biophys. Acta, 1784, 1347-1355.
[Takacs 2009] Takacs, E.; Barabas, O.; Petoukhov, M.V.; Svergun, D.I.; Vertessy, B.G. Molecular shape and prominent role of beta-strand swapping in organization of dUTPase oligomers (2009), FEBS Lett., 583, 865-871.
[Castillo-Acosta 2008] Castillo-Acosta, V.M.; Estevez, A.M.; Vidal, A.E.; Ruiz-Perez, L.M.; Gonzalez-Pacanowska, D. Depletion of dimeric all-alpha dUTPase induces DNA strand breaks and impairs cell cycle progression in Trypanosoma brucei (2008), Int. J. Biochem. Cell Biol., 40, 2901-2913.
[Musso-Buendia 2009] Musso-Buendia, J.A.; Vidal, A.E.; Kasinthan, G.; Nguyen, C.; Carrero-Lerida, J.; Ruiz-Perez, L.M.; Wilson, K.; Johansson, N.G.; Gilbert, I.H.; Gonzalez-Pacanowska, D. Kinetic properties and inhibition of the dimeric dUTPase-dUDPase from Campylobacter jejuni (2009), J. Enzyme Inhib. Med. Chem., 24, 111-116.
[Homma 2009] Homma, K.; Moriyama, H. Crystallization and crystal-packing studies of Chlorella virus deoxyuridine triphosphatase (2009), Acta Crystallogr. Sect. F, 65, 1030-1034.
[Siggaard 2009] Siggaard, J.H.; Johansson, E.; Vognsen, T.; Helt, S.S.; Harris, P.; Larsen, S.; Willemoes, M. Concerted bifunctionality of the dCTP deaminase-dUTPase from Methanocaldococcus jannaschii: a structural and pre-steady state kinetic analysis (2009), Arch. Biochem. Biophys., 490, 42-49.
[Takacs 2010] Takacs, E.; Nagy, G.; Leveles, I.; Harmat, V.; Lopata, A.; Toth, J.; Vertessy, B.G. Direct contacts between conserved motifs of different subunits provide major contribution to active site organization in human and mycobacterial dUTPases (2010), FEBS Lett., 584, 3047-3054.
[Freeman 2009] Freeman, L.; Buisson, M.; Tarbouriech, N.; Van der Heyden, A.; Labbe, P.; Burmeister, W.P. The flexible motif V of Epstein-Barr virus deoxyuridine 5'-triphosphate pyrophosphatase is essential for catalysis (2009), J. Biol. Chem., 284, 25280-25289.
[Pecsi 2010] Pecsi, I.; Leveles, I.; Harmat, V.; Vertessy, B.G.; Toth, J. Aromatic stacking between nucleobase and enzyme promotes phosphate ester hydrolysis in dUTPase (2010), Nucleic Acids Res., 38, 7179-7186.
[Tchigvintsev 2011] Tchigvintsev, A.; Singer, A.U.; Flick, R.; Petit, P.; Brown, G.; Evdokimova, E.; Savchenko, A.; Yakunin, A.F. Structure and activity of the Saccharomyces cerevisiae dUTP pyrophosphatase DUT1, an essential housekeeping enzyme (2011), Biochem. J., 437, 243-253.
[Dabrowski 2003] Dabrowski, S.; Kiaer Ahring, B. Cloning, expression, and purification of the His6-tagged hyper-thermostable dUTPase from Pyrococcus woesei in Escherichia coli: application in PCR (2003), Protein Expr. Purif., 31, 72-78.
[García-Nafría 2013] García-Nafría, J.; Timm, J.; Harrison, C.; Turkenburg, J.P.; Wilson, K.S. Tying down the arm in Bacillus dUTPase: structure and mechanism (2013), Acta Crystallogr. Sect. D, 69, 1367-1380.
[Leveles 2013] Leveles, I.; Németh, V.; Szabó, J.E.; Harmat, V.; Nyíri, K.; Bendes, Á.Á.; Papp-Kádár, V.; Zagyva, I.; Róna, G.; Ozohanics, O.; Vékey, K.; Tóth, J., Vértessy, B.G. Structure and enzymatic mechanism of a moonlighting dUTPase (2013), Acta Crystallogr. Sect. D, 69, 2298-2308.
[Hemsworth 2013] Hemsworth, G.R.; Gonzalez-Pacanowska, D.; Wilson, K.S. On the catalytic mechanism of dimeric dUTPases (2013), Biochem. J., 456, 81-88.
[Zhu 2014] Zhu, G.; Wei, Y.; Zhang, Q.; Ji, X.; Lin, L. Expression and enzyme activity of Sulfolobus virus dUTPase gene (2014), Chin. J. Appl. Environ. Biol., 20, 712-716.
[Barabas 2013] Barabas, O.; Nemeth, V.; Bodor, A.; Perczel, A.; Rosta, E.; Kele, Z.; Zagyva, I.; Szabadka, Z.; Grolmusz, V.I.; Wilmanns, M.; Vertessy, B.G. Catalytic mechanism of ?-phosphate attack in dUTPase is revealed by X-ray crystallographic snapshots of distinct intermediates, 31P-NMR spectroscopy and reaction path modelling (2013), Nucleic Acids Res., 41, 10542-10555.
[Guiomar 2016] Guiomar, P.; Andras, H.; Beata, G.; Luis, M.; Dolores, G.; Requena, C.; Vidal, A. The nucleotidohydrolases DCTPP1 and dUTPase are involved in the cellular response to decitabine (2016), Biochem. J., 473, 2635-2643 .
[Benedek 2019] Benedek, A.; Temesvary-Kis, F.; Khatanbaatar, T.; Leveles, I.; Suranyi, E.V.; Szabo, J.E.; Wunderlich, L.; Vertessy, B.G. The role of a key amino acid position in species-specific proteinaceous dUTPase inhibition (2019), Biomolecules, 9, 221 .
[Alam 2019] Alam, M.S.; Moriyama, H.; Matsumoto, M. Enzyme kinetics of dUTPase from the planarian Dugesia ryukyuensis (2019), BMC Res. Notes, 12, 163 .
[Inoguchi 2015] Inoguchi, N.; Chaiseeda, K.; Yamanishi, M.; Kim, M.K.; Jang, Y.; Bajaj, M.; Chia, C.P.; Becker, D.F.; Moriyama, H. Structural insights into the mechanism defining substrate affinity in Arabidopsis thaliana dUTPase the role of tryptophan 93 in ligand orientation (2015), BMC Res. Notes, 8, 784 .
[Benedek 2016] Benedek, A.; Horvath, A.; Hirmondo, R.; Ozohanics, O.; Bekesi, A.; Modos, K.; Revesz, A.; Vekey, K.; Nagy, G.N.; Vertessy, B.G. Potential steps in the evolution of a fused trimeric all-beta dUTPase involve a catalytically competent fused dimeric intermediate (2016), FEBS J., 283, 3268-3286 .
[Benedek 2018] Benedek, A.; Poeloeskei, I.; Ozohanics, O.; Vekey, K.; Vertessy, B.G. The Stl repressor from Staphylococcus aureus is an efficient inhibitor of the eukaryotic fruitfly dUTPase (2018), FEBS Open Bio, 8, 158-167 .
[Nagy 2016] Nagy, G.N.; Suardiaz, R.; Lopata, A.; Ozohanics, O.; Vekey, K.; Brooks, B.R.; Leveles, I.; Toth, J.; Vertessy, B.G.; Rosta, E. Structural characterization of arginine fingers identification of an arginine finger for the pyrophosphatase dUTPases (2016), J. Am. Chem. Soc., 138, 15035-15045 .
[Zang 2018] Zang, K.; Li, F.; Ma, Q. The dUTPase of white spot syndrome virus assembles its active sites in a noncanonical manner (2018), J. Biol. Chem., 293, 1088-1099 .
[Li 2019a] Li, G.; Wang, C.; Yang, M.; Cao, L.; Fu, D.; Liu, X.; Sun, D.; Chen, C.; Wang, Y.; Jia, Z.; Yang, C.; Guo, Y.; Rao, Z. Structural insight into the African swine fever virus dUTPase reveals a novel folding pattern in the dUTPase family (2019), J. Virol., 94, e01698-19 .
[Li 2019b] Li, C.; Chai, Y.; Song, H.; Weng, C.; Qi, J.; Sun, Y.; Gao, G.F. Crystal structure of African swine fever virus dUTPase reveals a potential drug target (2019), mBio, 10, e02483-19 .